SVIL: innate immunity interactions
Curated in InnateDB. Organism: Homo sapiens.

- KIR2DL1 physically associates with SVIL (physical association). two hybrid, PMID 21070852